Drug: Ceftibuten hydrate (JP18)
KEGG drug D02121
Also called: Ceftibuten dihydrate; Cedax (TN); Seftem (TN)

Properties:
* Formula: C15H14N4O6S2. 2H2O
* Exact mass: 446.0566
* Mol weight: 446.4554

Efficacy:
* Antibacterial, Cell wall biosynthesis inhibitor

Diseases:
* Pharyngitis and tonsillitis

Targets:
* penicillin binding protein

Pathways of the targets:
* Peptidoglycan biosynthesis (ko00550)

Interactions:
* Drug interaction

Class:
* Antibacterial
* DG01710  beta-Lactam antibiotic
* DG01714  Cephalosporin skeleton group
* DG01488  Cephem
* DG01776  Third-generation cephalosporin

Classification:
* Anatomical Therapeutic Chemical (ATC) classification > J ANTIINFECTIVES FOR SYSTEMIC USE > J01 ANTIBACTERIALS FOR SYSTEMIC USE > J01D OTHER BETA-LACTAM ANTIBACTERIALS > J01DD Third-generation cephalosporins > J01DD14 Ceftibuten
* Drug groups > Antibacterial > DG01710  beta-Lactam antibiotic > DG01714  Cephalosporin skeleton group > DG01488  Cephem > DG00583  Ceftibuten
* Drug groups > Antibacterial > DG01776  Third-generation cephalosporin > DG00583  Ceftibuten
* Antimicrobials > Antibacterials > Cell wall biosynthesis inhibitor, beta-lactam > Third-generation cephalosporin
* Drugs listed in the Japanese Pharmacopoeia > Chemicals

Comment:
* ATC code: J01DD14
* Chemical structure group: DG00583

Cross-references:
* CAS: 118081-34-8
* PubChem: 7849182
* ChEBI: 34618
* LigandBox: D02121
* NIKKAJI: J1.628.850K
